Curated chemical-gene interactions, Comparative Toxicogenomics Database (part 3 of 7)
Organism: Mus musculus

- [titanium dioxide co-treated with the compound co-treated with Dextran Sulfate] results in decreased expression of FYN mRNA (PMID 29950665)
- [titanium dioxide co-treated with the compound co-treated with Dextran Sulfate] results in decreased expression of FZD1 mRNA (PMID 29950665)
- [titanium dioxide co-treated with the compound co-treated with Dextran Sulfate] results in decreased expression of FZD4 mRNA (PMID 29950665)
- [titanium dioxide co-treated with the compound co-treated with Dextran Sulfate] results in increased expression of FZD5 mRNA (PMID 29950665)
- [titanium dioxide co-treated with the compound co-treated with Dextran Sulfate] results in decreased expression of FZD6 mRNA (PMID 29950665)
- [titanium dioxide co-treated with the compound co-treated with Dextran Sulfate] results in decreased expression of FZD7 mRNA (PMID 29950665)
- [titanium dioxide co-treated with the compound co-treated with Dextran Sulfate] results in increased expression of FZD8 mRNA (PMID 29950665)
- [titanium dioxide co-treated with the compound co-treated with Dextran Sulfate] results in decreased expression of G6PC1 mRNA (PMID 29950665)
- [titanium dioxide co-treated with the compound co-treated with Dextran Sulfate] results in decreased expression of GABBR1 mRNA (PMID 29950665)
- [titanium dioxide co-treated with the compound co-treated with Dextran Sulfate] results in increased expression of GABRA2 mRNA (PMID 29950665)
- [titanium dioxide co-treated with the compound co-treated with Dextran Sulfate] results in increased expression of GABRA5 mRNA (PMID 29950665)
- [titanium dioxide co-treated with the compound co-treated with Dextran Sulfate] results in increased expression of GABRB2 mRNA (PMID 29950665)
- [titanium dioxide co-treated with the compound co-treated with Dextran Sulfate] results in increased expression of GABRD mRNA (PMID 29950665)
- [titanium dioxide co-treated with the compound co-treated with Dextran Sulfate] results in decreased expression of GAD1 mRNA (PMID 29950665)
- [titanium dioxide co-treated with the compound co-treated with Dextran Sulfate] results in increased expression of GALE mRNA (PMID 29950665)
- [titanium dioxide co-treated with the compound co-treated with Dextran Sulfate] results in increased expression of GALK2 mRNA (PMID 29950665)
- [titanium dioxide co-treated with the compound co-treated with Dextran Sulfate] results in increased expression of GALNT10 mRNA (PMID 29950665)
- [titanium dioxide co-treated with the compound co-treated with Dextran Sulfate] results in increased expression of GALNT12 mRNA (PMID 29950665)
- [titanium dioxide co-treated with the compound co-treated with Dextran Sulfate] results in decreased expression of GALNT15 mRNA (PMID 29950665)
- [titanium dioxide co-treated with the compound co-treated with Dextran Sulfate] results in decreased expression of GALNT16 mRNA (PMID 29950665)
- [titanium dioxide co-treated with the compound co-treated with Dextran Sulfate] results in decreased expression of GALNT18 mRNA (PMID 29950665)
- [titanium dioxide co-treated with the compound co-treated with Dextran Sulfate] results in decreased expression of GALNT2 mRNA (PMID 29950665)
- [titanium dioxide co-treated with the compound co-treated with Dextran Sulfate] results in increased expression of GALNT4 mRNA (PMID 29950665)
- [titanium dioxide co-treated with the compound co-treated with Dextran Sulfate] results in increased expression of GALNT5 mRNA (PMID 29950665)
- [titanium dioxide co-treated with the compound co-treated with Dextran Sulfate] results in increased expression of GALNT6 mRNA (PMID 29950665)
- [titanium dioxide co-treated with the compound co-treated with Dextran Sulfate] results in increased expression of GALNT7 mRNA (PMID 29950665)
- [titanium dioxide co-treated with the compound co-treated with Dextran Sulfate] results in increased expression of GALNTL6 mRNA (PMID 29950665)
- [titanium dioxide co-treated with the compound co-treated with Dextran Sulfate] results in decreased expression of GAST mRNA (PMID 29950665)
- [titanium dioxide co-treated with the compound co-treated with Dextran Sulfate] results in increased expression of GCLC mRNA (PMID 29950665)
- [titanium dioxide co-treated with the compound co-treated with Dextran Sulfate] results in increased expression of GCLM mRNA (PMID 29950665)
- [titanium dioxide co-treated with the compound co-treated with Dextran Sulfate] results in increased expression of GCNT3 mRNA (PMID 29950665)
- [titanium dioxide co-treated with the compound co-treated with Dextran Sulfate] results in increased expression of GFPT1 mRNA (PMID 29950665)
- [titanium dioxide co-treated with the compound co-treated with Dextran Sulfate] results in decreased expression of GFPT2 mRNA (PMID 29950665)
- [titanium dioxide co-treated with the compound co-treated with Dextran Sulfate] results in increased expression of GFUS mRNA (PMID 29950665)
- [titanium dioxide co-treated with the compound co-treated with Dextran Sulfate] results in decreased expression of GGCT mRNA (PMID 29950665)
- [titanium dioxide co-treated with the compound co-treated with Dextran Sulfate] results in increased expression of GH mRNA (PMID 29950665)
- [titanium dioxide co-treated with the compound co-treated with Dextran Sulfate] results in decreased expression of GHRL mRNA (PMID 29950665)
- [titanium dioxide co-treated with the compound co-treated with Dextran Sulfate] results in decreased expression of GLI3 mRNA (PMID 29950665)
- [titanium dioxide co-treated with the compound co-treated with Dextran Sulfate] results in decreased expression of GLP1R mRNA (PMID 29950665)
- [titanium dioxide co-treated with the compound co-treated with Dextran Sulfate] results in increased expression of GMDS mRNA (PMID 29950665)
- [titanium dioxide co-treated with the compound co-treated with Dextran Sulfate] results in increased expression of GNA11 mRNA (PMID 29950665)
- [titanium dioxide co-treated with the compound co-treated with Dextran Sulfate] results in decreased expression of GNA12 mRNA (PMID 29950665)
- [titanium dioxide co-treated with the compound co-treated with Dextran Sulfate] results in decreased expression of GNA14 mRNA (PMID 29950665)
- [titanium dioxide co-treated with the compound co-treated with Dextran Sulfate] results in increased expression of GNA15 mRNA (PMID 29950665)
- [titanium dioxide co-treated with the compound co-treated with Dextran Sulfate] results in decreased expression of GNAZ mRNA (PMID 29950665)
- [titanium dioxide co-treated with the compound co-treated with Dextran Sulfate] results in decreased expression of GNB3 mRNA (PMID 29950665)
- [titanium dioxide co-treated with the compound co-treated with Dextran Sulfate] results in increased expression of GNE mRNA (PMID 29950665)
- [titanium dioxide co-treated with the compound co-treated with Dextran Sulfate] results in decreased expression of GNG4 mRNA (PMID 29950665)
- [titanium dioxide co-treated with the compound co-treated with Dextran Sulfate] results in decreased expression of GNG7 mRNA (PMID 29950665)
- [titanium dioxide co-treated with the compound co-treated with Dextran Sulfate] results in decreased expression of GNG8 mRNA (PMID 29950665)
- [titanium dioxide co-treated with the compound co-treated with Dextran Sulfate] results in decreased expression of GNGT2 mRNA (PMID 29950665)
- [titanium dioxide co-treated with the compound co-treated with Dextran Sulfate] results in increased expression of GNPNAT1 mRNA (PMID 29950665)
- [titanium dioxide co-treated with the compound co-treated with Dextran Sulfate] results in decreased expression of GPBAR1 mRNA (PMID 29950665)
- [titanium dioxide co-treated with the compound co-treated with Dextran Sulfate] results in decreased expression of GPC4 mRNA (PMID 29950665)
- [titanium dioxide co-treated with the compound co-treated with Dextran Sulfate] affects the expression of GPR119 mRNA (PMID 29950665)
- [titanium dioxide co-treated with the compound co-treated with Dextran Sulfate] results in decreased expression of GPR137B mRNA (PMID 29950665)
- [titanium dioxide co-treated with the compound co-treated with Dextran Sulfate] results in decreased expression of GPR137B-PS mRNA (PMID 29950665)
- [titanium dioxide co-treated with the compound co-treated with Dextran Sulfate] results in decreased expression of GPR149 mRNA (PMID 29950665)
- [titanium dioxide co-treated with the compound co-treated with Dextran Sulfate] results in increased expression of GPR15 mRNA (PMID 29950665)
- [titanium dioxide co-treated with the compound co-treated with Dextran Sulfate] results in increased expression of GPR152 mRNA (PMID 29950665)
- [titanium dioxide co-treated with the compound co-treated with Dextran Sulfate] results in increased expression of GPR165 mRNA (PMID 29950665)
- [titanium dioxide co-treated with the compound co-treated with Dextran Sulfate] results in increased expression of GPR17 mRNA (PMID 29950665)
- [titanium dioxide co-treated with the compound co-treated with Dextran Sulfate] results in decreased expression of GPR176 mRNA (PMID 29950665)
- [titanium dioxide co-treated with the compound co-treated with Dextran Sulfate] results in decreased expression of GPR20 mRNA (PMID 29950665)
- [titanium dioxide co-treated with the compound co-treated with Dextran Sulfate] results in increased expression of GPR27 mRNA (PMID 29950665)
- [titanium dioxide co-treated with the compound co-treated with Dextran Sulfate] results in increased expression of GPR37L1 mRNA (PMID 29950665)
- [titanium dioxide co-treated with the compound co-treated with Dextran Sulfate] results in increased expression of GPR39 mRNA (PMID 29950665)
- [titanium dioxide co-treated with the compound co-treated with Dextran Sulfate] results in decreased expression of GPR4 mRNA (PMID 29950665)
- [titanium dioxide co-treated with the compound co-treated with Dextran Sulfate] results in increased expression of GPR50 mRNA (PMID 29950665)
- [the compound co-treated with Dextran Sulfate] results in increased expression of GPR68 mRNA (PMID 28174749)
- [titanium dioxide co-treated with the compound co-treated with Dextran Sulfate] results in decreased expression of GPR83 mRNA (PMID 29950665)
- [titanium dioxide co-treated with the compound co-treated with Dextran Sulfate] results in decreased expression of GPR85 mRNA (PMID 29950665)
- [titanium dioxide co-treated with the compound co-treated with Dextran Sulfate] results in decreased expression of GPR88 mRNA (PMID 29950665)
- [titanium dioxide co-treated with the compound co-treated with Dextran Sulfate] results in decreased expression of GPRC5B mRNA (PMID 29950665)
- [titanium dioxide co-treated with the compound co-treated with Dextran Sulfate] results in decreased expression of GPRC5D mRNA (PMID 29950665)
- [titanium dioxide co-treated with the compound co-treated with Dextran Sulfate] results in decreased expression of GPX3 mRNA (PMID 29950665)
- [the compound co-treated with Dextran Sulfate] results in increased activity of GPX4 protein (PMID 39551424)
- sinpeinine A inhibits the reaction [[the compound co-treated with Dextran Sulfate] results in increased activity of GPX4 protein] (PMID 39551424)
- [titanium dioxide co-treated with the compound co-treated with Dextran Sulfate] results in decreased expression of GPX7 mRNA (PMID 29950665)
- [titanium dioxide co-treated with the compound co-treated with Dextran Sulfate] results in decreased expression of GPX8 mRNA (PMID 29950665)
- [titanium dioxide co-treated with the compound co-treated with Dextran Sulfate] results in decreased expression of GRB2 mRNA (PMID 29950665)
- [titanium dioxide co-treated with the compound co-treated with Dextran Sulfate] results in increased expression of GRB7 mRNA (PMID 29950665)
- [titanium dioxide co-treated with the compound co-treated with Dextran Sulfate] results in decreased expression of GRIK4 mRNA (PMID 29950665)
- [titanium dioxide co-treated with the compound co-treated with Dextran Sulfate] results in increased expression of GRIN2B mRNA (PMID 29950665)
- [titanium dioxide co-treated with the compound co-treated with Dextran Sulfate] results in decreased expression of GRIN2D mRNA (PMID 29950665)
- [titanium dioxide co-treated with the compound co-treated with Dextran Sulfate] results in decreased expression of GRK3 mRNA (PMID 29950665)
- [titanium dioxide co-treated with the compound co-treated with Dextran Sulfate] results in decreased expression of GRM4 mRNA (PMID 29950665)
- [titanium dioxide co-treated with the compound co-treated with Dextran Sulfate] results in increased expression of GRPR mRNA (PMID 29950665)
- pterostilbene inhibits the reaction [the compound results in increased phosphorylation of GSK3B protein] (PMID 20681671)
- [titanium dioxide co-treated with the compound co-treated with Dextran Sulfate] results in decreased expression of GSN mRNA (PMID 29950665)
- NFE2L2 protein promotes the reaction [pterostilbene promotes the reaction [the compound results in increased expression of GSR mRNA]] (PMID 21355597)
- NFE2L2 protein promotes the reaction [Resveratrol promotes the reaction [the compound results in increased expression of GSR mRNA]] (PMID 21355597)
- pterostilbene promotes the reaction [the compound results in increased expression of GSR mRNA] (PMID 21355597)
- Resveratrol promotes the reaction [the compound results in increased expression of GSR mRNA] (PMID 21355597)
- [titanium dioxide co-treated with the compound co-treated with Dextran Sulfate] results in increased expression of GSS mRNA (PMID 29950665)
- [titanium dioxide co-treated with the compound co-treated with Dextran Sulfate] results in increased expression of GSTK1 mRNA (PMID 29950665)
- [titanium dioxide co-treated with the compound co-treated with Dextran Sulfate] results in increased expression of GSTO1 mRNA (PMID 29950665)
- [titanium dioxide co-treated with the compound co-treated with Dextran Sulfate] results in increased expression of GSTO2 mRNA (PMID 29950665)
- [titanium dioxide co-treated with the compound co-treated with Dextran Sulfate] results in increased expression of GSTT2 mRNA (PMID 29950665)
- [titanium dioxide co-treated with the compound co-treated with Dextran Sulfate] results in increased expression of GSTT3 mRNA (PMID 29950665)
- [titanium dioxide co-treated with the compound co-treated with Dextran Sulfate] results in increased expression of GUCA1A mRNA (PMID 29950665)
- [titanium dioxide co-treated with the compound co-treated with Dextran Sulfate] results in decreased expression of GUCA1B mRNA (PMID 29950665)
- [titanium dioxide co-treated with the compound co-treated with Dextran Sulfate] results in decreased expression of GUCY2F mRNA (PMID 29950665)
- [titanium dioxide co-treated with the compound co-treated with Dextran Sulfate] results in decreased expression of GULO mRNA (PMID 29950665)
- [titanium dioxide co-treated with the compound co-treated with Dextran Sulfate] results in increased expression of GZMA mRNA (PMID 29950665)
- [titanium dioxide co-treated with the compound co-treated with Dextran Sulfate] results in decreased expression of H2-M11 mRNA (PMID 29950665)
- [titanium dioxide co-treated with the compound co-treated with Dextran Sulfate] results in decreased expression of H2-M3 mRNA (PMID 29950665)
- [titanium dioxide co-treated with the compound co-treated with Dextran Sulfate] results in decreased expression of H2-Q8 mRNA (PMID 29950665)
- [titanium dioxide co-treated with the compound co-treated with Dextran Sulfate] results in decreased expression of H2-T24 mRNA (PMID 29950665)
- [titanium dioxide co-treated with the compound co-treated with Dextran Sulfate] results in increased expression of HADHB mRNA (PMID 29950665)
- [titanium dioxide co-treated with the compound co-treated with Dextran Sulfate] results in decreased expression of HCAR2 mRNA (PMID 29950665)
- [titanium dioxide co-treated with the compound co-treated with Dextran Sulfate] results in decreased expression of HCN2 mRNA (PMID 29950665)
- [titanium dioxide co-treated with the compound co-treated with Dextran Sulfate] results in decreased expression of HCN3 mRNA (PMID 29950665)
- [titanium dioxide co-treated with the compound co-treated with Dextran Sulfate] results in decreased expression of HCN4 mRNA (PMID 29950665)
- [titanium dioxide co-treated with the compound co-treated with Dextran Sulfate] results in increased expression of HEPH mRNA (PMID 29950665)
- [titanium dioxide co-treated with the compound co-treated with Dextran Sulfate] affects the expression of HES1 mRNA (PMID 29950665)
- [titanium dioxide co-treated with the compound co-treated with Dextran Sulfate] results in decreased expression of HK3 mRNA (PMID 29950665)
- NFE2L2 protein promotes the reaction [pterostilbene promotes the reaction [the compound results in increased expression of HMOX1 mRNA]] (PMID 21355597)
- NFE2L2 protein promotes the reaction [Resveratrol promotes the reaction [the compound results in increased expression of HMOX1 mRNA]] (PMID 21355597)
- pterostilbene promotes the reaction [the compound results in increased expression of HMOX1 mRNA] (PMID 21355597)
- pterostilbene promotes the reaction [the compound results in increased expression of HMOX1 protein] (PMID 21355597)
- Resveratrol promotes the reaction [the compound results in increased expression of HMOX1 mRNA] (PMID 21355597)
- Resveratrol promotes the reaction [the compound results in increased expression of HMOX1 protein] (PMID 21355597)
- [titanium dioxide co-treated with the compound co-treated with Dextran Sulfate] results in decreased expression of HMOX1 mRNA (PMID 29950665)
- [titanium dioxide co-treated with the compound co-treated with Dextran Sulfate] results in increased expression of HNF1A mRNA (PMID 29950665)
- [titanium dioxide co-treated with the compound co-treated with Dextran Sulfate] results in increased expression of HNF1B mRNA (PMID 29950665)
- [titanium dioxide co-treated with the compound co-treated with Dextran Sulfate] results in increased expression of HNF4A mRNA (PMID 29950665)
- [titanium dioxide co-treated with the compound co-treated with Dextran Sulfate] results in increased expression of HNF4G mRNA (PMID 29950665)
- [titanium dioxide co-treated with the compound co-treated with Dextran Sulfate] results in increased expression of HPGD mRNA (PMID 29950665)
- [titanium dioxide co-treated with the compound co-treated with Dextran Sulfate] results in decreased expression of HRH3 mRNA (PMID 29950665)
- [titanium dioxide co-treated with the compound co-treated with Dextran Sulfate] results in decreased expression of HSD11B1 mRNA (PMID 29950665)
- [titanium dioxide co-treated with the compound co-treated with Dextran Sulfate] results in increased expression of HSD11B2 mRNA (PMID 29950665)
- [titanium dioxide co-treated with the compound co-treated with Dextran Sulfate] results in decreased expression of HSD17B1 mRNA (PMID 29950665)
- [titanium dioxide co-treated with the compound co-treated with Dextran Sulfate] results in increased expression of HSD17B6 mRNA (PMID 29950665)
- [titanium dioxide co-treated with the compound co-treated with Dextran Sulfate] results in decreased expression of HSD3B4 mRNA (PMID 29950665)
- [titanium dioxide co-treated with the compound co-treated with Dextran Sulfate] results in decreased expression of HSPG2 mRNA (PMID 29950665)
- [titanium dioxide co-treated with the compound co-treated with Dextran Sulfate] results in decreased expression of HTR1B mRNA (PMID 29950665)
- [titanium dioxide co-treated with the compound co-treated with Dextran Sulfate] results in increased expression of HTR1D mRNA (PMID 29950665)
- [titanium dioxide co-treated with the compound co-treated with Dextran Sulfate] affects the expression of HTR4 mRNA (PMID 29950665)
- [titanium dioxide co-treated with the compound co-treated with Dextran Sulfate] results in decreased expression of HTR7 mRNA (PMID 29950665)
- [titanium dioxide co-treated with the compound co-treated with Dextran Sulfate] results in decreased expression of ICAM1 mRNA (PMID 29950665)
- [titanium dioxide co-treated with the compound co-treated with Dextran Sulfate] results in decreased expression of ICAM4 mRNA (PMID 29950665)
- [titanium dioxide co-treated with the compound co-treated with Dextran Sulfate] results in decreased expression of ICOSL mRNA (PMID 29950665)
- [titanium dioxide co-treated with the compound co-treated with Dextran Sulfate] results in decreased expression of IFI204 mRNA (PMID 29950665)
- [titanium dioxide co-treated with the compound co-treated with Dextran Sulfate] results in decreased expression of IFNA5 mRNA (PMID 29950665)
- [titanium dioxide co-treated with the compound co-treated with Dextran Sulfate] results in decreased expression of IFNAR2 mRNA (PMID 29950665)
- Acetylcysteine inhibits the reaction [the compound results in increased expression of IFNG protein] (PMID 20431929)
- [the compound co-treated with Dextran Sulfate] results in decreased expression of IFNG protein (PMID 25026504)
- [the compound co-treated with Dextran Sulfate] results in increased expression of IFNG protein (PMID 34273909)
- isoliquiritigenin inhibits the reaction [[the compound co-treated with Dextran Sulfate] results in decreased expression of IFNG protein] (PMID 25026504)
- [titanium dioxide co-treated with the compound co-treated with Dextran Sulfate] results in increased expression of IFNK mRNA (PMID 29950665)
- [the compound co-treated with Dextran Sulfate] results in increased expression of IGF1 protein (PMID 19931517)
- [Sodium Glutamate co-treated with the compound] affects the expression of IGF1 mRNA (PMID 22223845)
- Sodium Glutamate affects the reaction [the compound affects the expression of IGF1R mRNA] (PMID 22223845)
- [Sodium Glutamate co-treated with the compound] affects the expression of IGF2 mRNA (PMID 22223845)
- [titanium dioxide co-treated with the compound co-treated with Dextran Sulfate] results in decreased expression of IGFBP2 mRNA (PMID 29950665)
- [titanium dioxide co-treated with the compound co-treated with Dextran Sulfate] results in decreased expression of IGFBP4 mRNA (PMID 29950665)
- [titanium dioxide co-treated with the compound co-treated with Dextran Sulfate] results in decreased expression of IGFBP6 mRNA (PMID 29950665)
- [titanium dioxide co-treated with the compound co-treated with Dextran Sulfate] results in increased expression of IHH mRNA (PMID 29950665)
- [titanium dioxide co-treated with the compound co-treated with Dextran Sulfate] results in decreased expression of IKBKB mRNA (PMID 29950665)
- Acetylcysteine inhibits the reaction [the compound results in increased expression of IL10 protein] (PMID 20431929)
- [the compound co-treated with Dextran Sulfate] results in increased expression of IL10 protein (PMID 25026504)
- isoliquiritigenin inhibits the reaction [[the compound co-treated with Dextran Sulfate] results in increased expression of IL10 protein] (PMID 25026504)
- [titanium dioxide co-treated with the compound co-treated with Dextran Sulfate] results in decreased expression of IL11 mRNA (PMID 29950665)
- [titanium dioxide co-treated with the compound co-treated with Dextran Sulfate] results in decreased expression of IL11RA1 mRNA (PMID 29950665)
- [titanium dioxide co-treated with the compound co-treated with Dextran Sulfate] results in increased expression of IL15 mRNA (PMID 29950665)
- Acetylcysteine inhibits the reaction [the compound results in increased expression of IL17A protein] (PMID 20431929)
- [titanium dioxide co-treated with the compound co-treated with Dextran Sulfate] results in decreased expression of IL17A mRNA (PMID 29950665)
- [titanium dioxide co-treated with the compound co-treated with Dextran Sulfate] results in increased expression of IL18 mRNA (PMID 29950665)
- [titanium dioxide co-treated with the compound co-treated with Dextran Sulfate] results in decreased expression of IL18RAP mRNA (PMID 29950665)
- [titanium dioxide co-treated with the compound co-treated with Dextran Sulfate] results in decreased expression of IL19 mRNA (PMID 29950665)
- [the compound co-treated with Dextran Sulfate] results in increased expression of IL1A protein (PMID 34273909)
- [the compound co-treated with Dextran Sulfate] results in increased expression of IL1B mRNA (PMID 39547268)
- [the compound co-treated with Dextran Sulfate] results in increased expression of IL1B protein (PMID 34273909, 39547268)
- CEP 33779 inhibits the reaction [[Dextran Sulfate co-treated with the compound] results in increased expression of IL1B protein] (PMID 22334590)
- [Dextran Sulfate co-treated with the compound] results in increased expression of IL1B protein (PMID 22334590)
- Mesalamine inhibits the reaction [[the compound co-treated with Dextran Sulfate] results in increased expression of IL1B protein] (PMID 39547268)
- neohesperidin inhibits the reaction [[the compound co-treated with Dextran Sulfate] results in increased expression of IL1B mRNA] (PMID 39547268)
- neohesperidin inhibits the reaction [[the compound co-treated with Dextran Sulfate] results in increased expression of IL1B protein] (PMID 39547268)
- [titanium dioxide co-treated with the compound co-treated with Dextran Sulfate] results in decreased expression of IL1B mRNA (PMID 29950665)
- [titanium dioxide co-treated with the compound co-treated with Dextran Sulfate] results in decreased expression of IL1R1 mRNA (PMID 29950665)
- [titanium dioxide co-treated with the compound co-treated with Dextran Sulfate] results in decreased expression of IL1R2 mRNA (PMID 29950665)
- [the compound co-treated with Dextran Sulfate] results in increased expression of IL1RN mRNA (PMID 25026504)
- [the compound co-treated with Dextran Sulfate] results in increased expression of IL1RN protein (PMID 25026504)
- isoliquiritigenin inhibits the reaction [[the compound co-treated with Dextran Sulfate] results in increased expression of IL1RN mRNA] (PMID 25026504)
- isoliquiritigenin inhibits the reaction [[the compound co-treated with Dextran Sulfate] results in increased expression of IL1RN protein] (PMID 25026504)
- [titanium dioxide co-treated with the compound co-treated with Dextran Sulfate] results in decreased expression of IL20RA mRNA (PMID 29950665)
- [titanium dioxide co-treated with the compound co-treated with Dextran Sulfate] results in decreased expression of IL20RB mRNA (PMID 29950665)
- [the compound co-treated with Dextran Sulfate] results in increased secretion of IL22 protein (PMID 32942172)
- Dronabinol inhibits the reaction [[the compound co-treated with Dextran Sulfate] results in increased secretion of IL22 protein] (PMID 32942172)
- [titanium dioxide co-treated with the compound co-treated with Dextran Sulfate] results in increased expression of IL22RA1 mRNA (PMID 29950665)
- [titanium dioxide co-treated with the compound co-treated with Dextran Sulfate] results in decreased expression of IL3RA mRNA (PMID 29950665)
- [titanium dioxide co-treated with the compound co-treated with Dextran Sulfate] results in decreased expression of IL4RA mRNA (PMID 29950665)
- Acetylcysteine inhibits the reaction [the compound results in increased expression of IL5 protein] (PMID 20431929)
- [the compound co-treated with Dextran Sulfate] results in increased expression of IL6 mRNA (PMID 25026504, 39547268)
- [the compound co-treated with Dextran Sulfate] results in increased expression of IL6 protein (PMID 25026504, 34273909, 39547268)
- CEP 33779 inhibits the reaction [[Dextran Sulfate co-treated with the compound] results in increased expression of IL6 protein] (PMID 22334590)
- [Dextran Sulfate co-treated with the compound] results in increased expression of IL6 protein (PMID 22334590)
- isoliquiritigenin inhibits the reaction [[the compound co-treated with Dextran Sulfate] results in increased expression of IL6 mRNA] (PMID 25026504)
- isoliquiritigenin inhibits the reaction [[the compound co-treated with Dextran Sulfate] results in increased expression of IL6 protein] (PMID 25026504)
- Mesalamine inhibits the reaction [[the compound co-treated with Dextran Sulfate] results in increased expression of IL6 mRNA] (PMID 39547268)
- Mesalamine inhibits the reaction [[the compound co-treated with Dextran Sulfate] results in increased expression of IL6 protein] (PMID 39547268)
- neohesperidin inhibits the reaction [[the compound co-treated with Dextran Sulfate] results in increased expression of IL6 mRNA] (PMID 39547268)
- neohesperidin inhibits the reaction [[the compound co-treated with Dextran Sulfate] results in increased expression of IL6 protein] (PMID 39547268)
- [titanium dioxide co-treated with the compound co-treated with Dextran Sulfate] results in decreased expression of IL6ST mRNA (PMID 29950665)
- [titanium dioxide co-treated with the compound co-treated with Dextran Sulfate] results in decreased expression of IL7R mRNA (PMID 29950665)
- [titanium dioxide co-treated with the compound co-treated with Dextran Sulfate] results in decreased expression of INHBA mRNA (PMID 29950665)
- [titanium dioxide co-treated with the compound co-treated with Dextran Sulfate] results in decreased expression of INHBB mRNA (PMID 29950665)
- [titanium dioxide co-treated with the compound co-treated with Dextran Sulfate] results in decreased expression of INPP5D mRNA (PMID 29950665)
- the compound inhibits the reaction [Sodium Glutamate results in increased expression of INS1 protein] (PMID 22223845)
- [titanium dioxide co-treated with the compound co-treated with Dextran Sulfate] results in decreased expression of INSL5 mRNA (PMID 29950665)
- [the compound co-treated with Dextran Sulfate] results in increased phosphorylation of IRAK1 protein (PMID 34273909)
- [titanium dioxide co-treated with the compound co-treated with Dextran Sulfate] results in decreased expression of IRAK2 mRNA (PMID 29950665)
- [the compound co-treated with Dextran Sulfate] results in increased phosphorylation of IRAK4 protein (PMID 34273909)

Compound: Azoxymethane (MeSH D001397)
